PLA2R1 (Homo sapiens): relations recorded in Comparative Toxicogenomics Database
Pathway Commons computed the links between genes from records about chemicals. Many just mean that two genes share a chemical or a treatment in the cited papers.

PLA2R1 has its expression controlled by TGFB1 [PMID 30165855].
PLA2R1 has its state changed by ABCC1 [PMID 12018890, 23052202, 26598702]; AQP9 [PMID 15336539, 16968895, 19100828, 23563754, 25953102, 26598702]; CSF3 [PMID 22940758, 26598702]; SLC2A1 [PMID 17064664, 26598702].
PLA2R1 is affected by 17beta-estradiol [PMID 30165855]; 4,4'-sulfonyldiphenol [PMID 31601247]; 5-aza-2'-deoxycytidine [PMID 18953428]; 8-Br-cAMP [PMID 22079614]; Arsenic Trioxide [PMID 26598702]; CGP 52608 [PMID 28238834]; N(alpha)-methyl-L-tryptophan [PMID 31054353]; aristolochic acid A [PMID 33212167]; benzo[a]pyrene [PMID 27901495]; butanal [PMID 26079696]; cobalt dichloride [PMID 17553155]; doxorubicin [PMID 29803840]; hydrogen peroxide [PMID 12414654]; menadione [PMID 12414654]; mono(2-ethylhexyl) phthalate [PMID 36695872]; nickel atom [PMID 24768652, 25583101]; silicon dioxide [PMID 25895662]; sodium arsenite [PMID 22714537]; sulforaphane [PMID 31838189]; tert-butyl hydroperoxide [PMID 12414654]; trichostatin A [PMID 24935251]; valproic acid [PMID 24935251, 26272509].
PLA2R1 is in a complex with RORA.